Gene cluster studied by experiment.
Organism: Pseudooceanicola algae Lw-13e
Genome: NZ_CP060437.1, 182863-192114
Loci: PSAL_RS18385-PSAL_RS18420 (PSAL_036730-PSAL_036800)
Evidence: growth assay, sequence homology analysis
PMID: 33310406

Genes in order:

PSAL_RS18385, 1-942 (-): signal transduction protein, PfkB
PSAL_RS18390, 1089-1400 (+): signal transduction protein, AraC_binding
PSAL_RS18395, 1483-2226 (-): 3-oxoacyl-ACP reductase family protein
PSAL_RS18400, 2242-4593 (-): CAZyme, PL15_1
PSAL_RS18405, 4667-6235 (-): transporter, TC 3.A.1.1.10
PSAL_RS18410, 6262-7143 (-): transporter, TC 3.A.1.1.10
PSAL_RS18415, 7157-8152 (-): transporter, TC 3.A.1.1.10
PSAL_RS18420 (ugpC), 8149-9252 (-): transporter, TC 3.A.1.1.10

Together, these records describe alginate degradation locus of Pseudooceanicola algae Lw-13e (PUL0631).